Reaction: Sucrose + dTDP <-> D-Fructose + dTDPglucose (SABIO-RK)

Solanum tuberosum: sucrose synthase (EC 2.4.1.13), P10691. Source: Expression, purification and characterization of recombinant sucrose synthase 1 from Solanum tuberosum L. for carbohydrate engineering (PMID 14711497).
  dTDP + Sucrose => D-Fructose + dTDPglucose; rate law Michaelis-Menten; recombinant; pH 7.2, 30 °C; Vmax 5.833e-06 ± 1.167e-07 katal g^-1, concentration(Sucrose) 0.3 M, Km(dTDP) 1.2e-05 ± 1.7e-06 M